References for The Bacteriocin: Enterocin/Pediocin (BEP) Family (TC 9.A.59)
============================================================

Cintas, L.M., P. Casaus, H. Holo, P.E. Hernandez, I.F. Nes, and L.S. Håvarstein. (1998). Enterocins L50A and L50B, two novel bacteriocins from Enterococcus faecium L50, are related to staphylococcal hemolysins. J. Bacteriol. 180: 1988-1994.
Martín-Platero, A.M., E. Valdivia, M. Maqueda, I. Martín-Sánchez, and M. Martínez-Bueno. (2008). Polyphasic approach to bacterial dynamics during the ripening of Spanish farmhouse cheese, using culture-dependent and -independent methods. Appl. Environ. Microbiol. 74: 5662-5673.
Martín-Platero, A.M., E. Valdivia, M. Ruíz-Rodríguez, J.J. Soler, M. Martín-Vivaldi, M. Maqueda, and M. Martínez-Bueno. (2006). Characterization of antimicrobial substances produced by Enterococcus faecalis MRR 10-3, isolated from the uropygial gland of the hoopoe (Upupa epops). Appl. Environ. Microbiol. 72: 4245-4249.
Masuda, Y., R.H. Perez, T. Zendo, and K. Sonomoto. (2016). Nutrition-adaptive control of multiple-bacteriocin production by Weissella hellenica QU 13. J Appl Microbiol 120: 70-79.
Masuda, Y., T. Zendo, N. Sawa, R.H. Perez, J. Nakayama, and K. Sonomoto. (2012). Characterization and identification of weissellicin Y and weissellicin M, novel bacteriocins produced by Weissella hellenica QU 13. J Appl Microbiol 112: 99-108.